Pathway figure: Progression of thyroid cancer and the main genetic alterations involved in such process
Paper: Influencers on Thyroid Cancer Onset: Molecular Genetic Basis. Berta Luzón-Toro, et al. Genes (Basel). 2019 Nov;10(11):913. PMC6895808, F1
Automatic matches of the figure's words to Homo sapiens gene names (unchecked): PAX8, PPARG, BRAF, RET, PTEN, TERT, TP53, CTNNB1

Caption: Progression of thyroid cancer and the main genetic alterations involved in such process. (A) Picture depicting thyroid cancer hystotypes and their causative genetic events. PTCs present BRAF (V600E substitution), RAS mutations, and/or RET/PTC rearrangements. FTCs display PPARc/Pax8 rearrangements, RAS mutations, and PTEN inactivating mutations or deletions. ATCs are characterized by PTEN and CTNNB1 mutations and p53 inactivation. (B) Schema shows the key molecular signaling pathways involved in thyroid cancer. On the left (inside the circle with dashed blue line): MAPK pathway, which is activated in most thyroid cancers after a mutational event. Once thyroid cancer development is initiated, gene expression is altered, evoking cell proliferation, cell growth, angiogenesis, and loss of differentiation. On the right (inside the circle with dashed red line): pathways altered in advanced thyroid cancers, which promote tumor progression. This includes the PI3K–mTOR pathway, the p53 tumor suppressor, and alterations in the promoter for TERT. miRNAs, lncRNAs and circRNAs are also represented inside the nucleus as genetic players in thyroid cancer development.
